muscarinic toxin 1
Type: peptide

Targets:
M1 receptor [CHRM1] (antagonist; pKi 7.3-7.6; human; PMID 12512959, 16439611)
M4 receptor [CHRM4] (antagonist; pKi 7.1; human; PMID 12512959)